Organism: Homo sapiens

Complexes listed under this subunit:
- NRXN2, [this subunit] [PDB; PDB:4nxr]
- [this subunit] x3 [PDB; PDB:3kze, PDB:4k2p]
- [this subunit] x3, CNTNAP4 x3 [PDB; PDB:4nxq]
- SDC1 x2, [this subunit] x2 [PDB; PDB:4gvc, PDB:4gvd]

Subunit: TIAM1